RNA Polymerase I Promoter Clearance

Organism: Homo sapiens
Source: Reactome R-HSA-73854; GO: transcription initiation at RNA polymerase I promoter (GO:0006361)

Promoter clearance is one of the rate-limiting steps in Polymerase I transcription. This step is composed of three phases, promoter opening, transcription initiation and promoter escape.
PMID: 14969726

Parent pathway: RNA Polymerase I Transcription
Child pathways:
- RNA Polymerase I Promoter Opening
- RNA Polymerase I Promoter Escape
- RNA Polymerase I Transcription Initiation

Participating genes (sub-pathways included) (79): CBX3, CCNH, CDK7, CHD3, CHD4, EHMT2, ERCC2, ERCC3, ERCC6, GATAD2A, GATAD2B, GTF2H1, GTF2H2, GTF2H3, GTF2H4, GTF2H5, H2AB1, H2AC14, H2AC18, H2AC20, H2AC4, H2AC6, H2AC7, H2AJ, H2AX, H2AZ2, H2BC1, H2BC11, H2BC12, H2BC12L, H2BC13, H2BC14, H2BC15, H2BC17, H2BC21, H2BC26, H2BC3, H2BC4, H2BC5, H2BC9, H3-3A, H3C1, H3C15, H4C1, HDAC1, HDAC2, KAT2A, KAT2B, MAPK3, MBD2, MBD3, MNAT1, MTA1, MTA2, MTA3, POLR1A, POLR1B, POLR1C, POLR1D, POLR1E, POLR1F, POLR1G, POLR1H, POLR2E, POLR2F, POLR2H, POLR2K, POLR2L, RBBP4, RBBP7, RRN3, TAF1A, TAF1B, TAF1C, TAF1D, TBP, TTF1, U13369, UBTF